Text mining of the figure suggests these Homo sapiens genes: IGF1, ESR1, AKT1, BRAF, CCND1

Caption: (A) Overall miRs results considering all the comparisons and No HRT women with lower E2 level. (B) Experimentally validated miR-target pairs are bolded and underlined. The other miRs indicate putative miR-target pairs. Currently selected targets are highlighted in yellow. Data is obtained from http://diana.imis.athena-innovation.gr/DianaTools/index.php and http://zmf.umm.uni-heidelberg.de/apps/zmf/mirwalk2/. References for experimentally validated miR-target pairs are published [, , , , , , , , , , , ].
Paper: Menopause and adipose tissue: miR-19a-3p is sensitive to hormonal replacement. Reeta Kangas, et al. Oncotarget. 2018 Jan 5;9(2):2279-2294. PMC5788639, F6
Pathway figure: Menopause and adipose tissue: miR-19a-3p is sensitive to hormonal replacement
